# Daunorubicin
KEGG compound C01907
Also called: Daunomycin; (+)-Daunomycin

[Properties]
Formula: C27H29NO10
Exact mass: 527.1791
Mol weight: 527.52

[Reactions]
13-Dihydrodaunorubicin + NADPH + H+ + Oxygen <=> Daunorubicin + NADP+ + 2 H2O (R06689, EC 1.14.13.181)
Daunorubicin + NADPH + H+ + Oxygen <=> Doxorubicin + NADP+ + H2O (R06690, EC 1.14.13.181)
Carminomycin + S-Adenosyl-L-methionine <=> Daunorubicin + S-Adenosyl-L-homocysteine (R06693, EC 2.1.1.292)
Daunorubicin <=> (13S)-13-Dihydrodaunorubicin (R06694)

[Pathways]
Biosynthesis of type II polyketide products (map01057)
Biosynthesis of secondary metabolites (map01110)

[Classification]
Lipids > PK  Polyketides > PK13 Aromatic polyketides > PK1305 Anthracyclinones
Secondary metabolites in pathway maps [br08011.html] > Biosynthetic pathways and modules of secondary metabolites

[Comment]
Same as: D07776

[Cross-references]
CAS: 20830-81-3
PubChem: 5016
ChEBI: 41977
LIPIDMAPS: LMPK13050002
KNApSAcK: C00043440
PDB-CCD: DM1[PDBj]
J-GLOBAL: J3.149F
